Relations of Homo sapiens NOP14 in Comparative Toxicogenomics Database, through Pathway Commons
Gene-to-gene relations here were derived automatically, often by joining two papers through a shared chemical. They need not mean that one gene acts on the other.

NOP14 has its state changed by CXCL8 [PMID 25435355, 28238931]; HSPA1A [PMID 25435355, 31730894].
NOP14 is affected by 17beta-estradiol [PMID 31614463]; 2-palmitoylglycerol [PMID 37199045]; Aflatoxin B2 alpha [PMID 30157460]; Cuprizon [PMID 34122009]; FR900359 [PMID 37730182]; Resveratrol [PMID 23557933]; T-2 toxin [PMID 34581912]; acrolein [PMID 32699268]; aflatoxin B1 [PMID 27153756]; all-trans-retinoic acid [PMID 33167477]; alpha-pinene [PMID 32699268]; aristolochic acid A [PMID 33212167]; benzo[a]pyrene [PMID 25435355]; dicrotophos [PMID 28302478]; doxorubicin [PMID 29803840]; haloperidol [PMID 34122009]; ivermectin [PMID 32959892]; ozone [PMID 32699268]; ribonucleotide; sunitinib [PMID 31533062]; valproic acid [PMID 17292431, 23179753, 25979313]; volatile organic compound [PMID 32699268].